Pathway figure: BMP signaling pathway
Paper: Potential Roles of BMP9 in Liver Fibrosis. Jianjun Bi, et al. Int J Mol Sci. 2014 Nov;15(11):20656-20667. PMC4264188, F2
Candidate Homo sapiens genes, from OCR of the figure and alias matching: SMAD5, SMAD1, ID1
Candidate Mus musculus genes, from OCR of the figure and alias matching: Smad5, Smad1, Id1

Caption: BMP signaling pathway. BMP9 signal transduction in liver cells: BMP9 signal via the type I receptor (ALK1, ALK2) and type II receptor (BMPR2, ActRII) in liver cells. The co-receptor endoglin can modulate signaling via the type II and type I receptors. Activated receptors bind to Smad1, Smad5, Smad8 and phosphorylate the proteins, the activate complex translocates to the nucleus, and bind to Smad-responsive element in the target gene and inducing gene expression.
